Curated lipid reactions of one Homo sapiens enzyme (SwissLipids):

1. O2 + cholesterol + reduced-[NADPH--hemoprotein reductase] => (24S)-24-hydroxycholesterol + H2O + oxidized-[NADPH--hemoprotein reductase] + H+ (RHEA:22717)
2. O2 + testosterone + reduced-[NADPH--hemoprotein reductase] => 6beta-hydroxytestosterone + H2O + H+ + oxidized-[NADPH--hemoprotein reductase] (RHEA:46297)
3. testosterone + O2 + reduced-[NADPH--hemoprotein reductase] => 2-hydroxytestosterone + H2O + oxidized-[NADPH--hemoprotein reductase] + H+ (RHEA:46301)
4. O2 + reduced [NADPH—hemoprotein reductase] + testosterone => 16β,17β-dihydroxyandrost-4-en-3-one + H2O + H+ + oxidized [NADPH—hemoprotein reductase] (RHEA:46305)
5. O2 + progesterone + reduced-[NADPH--hemoprotein reductase] => 17alpha-hydroxyprogesterone + H2O + oxidized-[NADPH--hemoprotein reductase] + H+ (RHEA:46309)
6. 7alpha-hydroxycholesterol + O2 + reduced-[NADPH--hemoprotein reductase] => (24S)-7alpha-dihydroxycholesterol + H2O + H+ + oxidized-[NADPH--hemoprotein reductase] (RHEA:46381)
7. O2 + (24S)-24-hydroxycholesterol + reduced-[NADPH--hemoprotein reductase] => 24S,25-dihydroxycholesterol + H2O + oxidized-[NADPH--hemoprotein reductase] + H+ (RHEA:46385)
8. O2 + (24S)-24-hydroxycholesterol + reduced-[NADPH--hemoprotein reductase] => (24S,25R)-24,26-dihydroxycholesterol + H2O + H+ + oxidized-[NADPH--hemoprotein reductase] (RHEA:46389)
9. 4beta-hydroxycholesterol + O2 + reduced-[NADPH--hemoprotein reductase] => 4beta,24S-dihydroxycholesterol + H2O + H+ + oxidized-[NADPH--hemoprotein reductase] (RHEA:46393)

The entry described above is CYP46A1 (Cholesterol 24-hydroxylase, Q9Y6A2, 1), Homo sapiens.